Pathway figure: Extracellular Vesicles in Systemic Lupus Erythematosus
Paper: The Role of Extracellular Vesicles in Systemic Lupus Erythematosus. Chenghui Zheng, et al. Front Cell Dev Biol. 2022;10:835566. PMC8924487, F1
Candidate Homo sapiens genes, from OCR of the figure and alias matching: CD82, LAMP2, ICAM1, MSC, MIR3139, TRAF6, CP, TNF, SP1

Caption: Role of EVs in systemic lupus erythematosus (SLE) and lupus nephritis (LN). The schematic diagram represents how EV components including miRNA, lncRNA, tsRNA and proteins are involved in the pathogenesis of SLE and LN. In serum, EV miR-451a is correlated with SLE disease activity and renal damage. MiR-146a could be internalized into mesenchymal stem cells (MSCs) via circulating EVs and participates in MSCs senescence in SLE patients by targeting TRAF6/NF-κB signal pathway. Serum EV miR-21 and miR-155 expression present correlations with autoantibodies and proteinuria. Levels of serum EV tRF-His-GTG-1 could be used to distinguish SLE with LN from SLE without LN. In plasma, EV miR-574, let-7b and miR-21 activate pDC cells through the TLR7 signaling. MSC-derived EV tsRNA-21109 inhibits the M1-type polarization of macrophages. UNC93B1 can be detected in RAW macrophage-derived EVs, it can recruit syntenin-1 to suppress TLR7 signaling and prevent autoimmunity. Overexpression of BPI in T cell-derived EVs suppresses Treg differentiation and induces EV-mediated inflammation in SLE. ECP overexpression in T cell-derived EVs induces IFN-γ production and tissue inflammation. MiR-26a from urinary EVs can be used as a direct biomarker for podocyte injury. Urinary EV miR-29c, miR-150 and miR-21 promote renal fibrosis through SP1 and Smad3/TGFβ signaling pathway. Urinary EV miR-135b-5p, miR-107 and miR-31 could meliorate renal disease by inhibiting HIF-1α. MiR-146a from urinary EVs negatively regulates inflammation by suppressing the TRAF6 axis. MiR-3135b, miR-654-5p and miR-146a-5p in urinary EVs are candidate biomarkers for Type IV lupus nephritis with cellular crescent (LNIV-CC). Urinary EV let-7a and miR-21 may guide the clinical staging of LN patients. CP, a protein from urinary EVs, could be an early biomarker to diagnose kidney disease.
